# whiB6 regulon

Organism: Mycobacterium tuberculosis H37Rv
Source: CoryneRegNet 7

Activated targets (2):
Operon starting at Rv3880c
  - espB (Rv3881c), ESX-1 secretion-associated protein EspB: site GGCATCGCGAAC, experimental (Minch et al. 2015), PMID 25581030
- PE35 (Rv3872), PE family protein PE35: experimental (Minch et al. 2015), PMID 25581030

Repressed targets (2):
- Rv3779, transmembrane protein: site GCATTGAGTACC, experimental (Minch et al. 2015), PMID 25581030
- Rv3778c, aminotransferase: site GGCATACCGCA, experimental (Minch et al. 2015), PMID 25581030

Regulator gene: Rv3862c, transcriptional regulator WhiB6
